ROCK1 (Homo sapiens): relations recorded in Comparative Toxicogenomics Database
Pathway Commons computed the links between genes from records about chemicals. Many just mean that two genes share a chemical or a treatment in the cited papers.

ROCK1 changes the state of IL1B [PMID 24760326].
ROCK1 controls expression of HIF1A [PMID 30831131].
ROCK1 has its expression controlled by PDGFB; PTPN11 [PMID 32417439]; TNF.
ROCK1 has its state changed by LSS [PMID 20661774, 21106941]; TNF.
ROCK1 is affected by 17beta-estradiol [PMID 24771768]; 18alpha-glycyrrhetinic acid [PMID 31325423]; 2,2',4,4'-Tetrabromodiphenyl ether [PMID 31675489]; 2,4-dibromophenyl 2,4,6-tribromophenyl ether [PMID 31675489]; 3,3',5,5'-tetrabromobisphenol A [PMID 31675489]; 4,4'-sulfonyldiphenol [PMID 34186270]; Alkannin [PMID 30924981]; Arsenic [PMID 25304211]; Arsenic Trioxide [PMID 25419056, 26238599]; Bisphenol B [PMID 34186270]; CGP 52608 [PMID 28238834]; FR900359 [PMID 37730182]; Resveratrol [PMID 18089832, 23557933]; Y-27632; aflatoxin B1 [PMID 27153756]; aflatoxin M1 [PMID 30928695]; all-trans-retinoic acid [PMID 32417439, 33167477]; aristolochic acid A [PMID 33212167]; benzo[a]pyrene [PMID 20064835, 26314263]; benzo[a]pyrene diol epoxide I [PMID 19150397, 26238291]; bisphenol A [PMID 31675489, 33670352]; bufalin [PMID 23949904]; caffeine [PMID 35688186]; cannabidiol [PMID 30096889]; carbamazepine [PMID 24752500].
ROCK1 is affected by cisplatin [PMID 30871063]; cobalt dichloride [PMID 26314263]; coumarin [PMID 35688186]; decabromodiphenyl ether [PMID 31675489]; deguelin [PMID 25322282, 26884827]; dexamethasone [PMID 30924981]; diclofenac [PMID 24752500]; dicrotophos [PMID 28302478]; disodium selenite [PMID 18175754]; doxorubicin [PMID 29803840]; emodin [PMID 16045814]; endosulfan [PMID 22677888]; fasudil [PMID 26172442, 30088170, 30924981]; hyaluronic acid [PMID 16864594]; ivermectin [PMID 32959892]; methylmercury(1+) [PMID 26314263]; microcystin-LR [PMID 35905885]; niclosamide [PMID 29251334]; ochratoxin A [PMID 26314263]; ouabain [PMID 20661774]; oxybenzone [PMID 36581016]; paclitaxel [PMID 15000894]; pamidronate [PMID 16298452]; paraquat [PMID 30088170]; perfluorooctane-1-sulfonic acid [PMID 27153767].
ROCK1 is affected by phorbol 13-acetate 12-myristate [PMID 24760326]; pyrimidifen [PMID 33512557]; quercetin [PMID 15221776, 23645742]; quercitrin [PMID 25193878]; rotenone [PMID 33512557]; scoparone [PMID 37449671]; silicon dioxide [PMID 25895662]; sodium arsenite [PMID 33939924]; spiromesifen [PMID 36464354]; testosterone [PMID 33359661]; tributylstannane [PMID 26314263]; troglitazone [PMID 19140230]; valproic acid [PMID 23179753, 29154799].
ROCK1 is in a complex with CAPRIN1; RORA.